MicroRNAs in cardiomyocyte hypertrophy
Organism: Mus musculus. WikiPathways WP1560.
This pathway was inferred from Homo sapiens pathway WP1544(r37553)] with a 96% conversion rate.
Classified as: hypertrophic cardiomyopathy pathway

This pathway shows the role of microRNAs in the process of cardiac hypertrophy.
Converted from the humane pathway.
MicroRNA targets were predicted by the TargetScan algorithm, and the predicted interactions are shown in red, dashed lines.
MicroRNAs are shown as purple rounded rectangles.
It is not sure which WNT and frizzled proteins influence cardiac hypertrophy. Though there are strong indications that WNT3A, WNT5A, frizzled1 and frizzled2 play a role in cardiac hypertrophy. Thus these have been added to the pathway instead of all the WNT and frizzled proteins. Experiments which will shed light on this are still being done.

Steps of the pathway (the order is not curated; it follows the arrows of the diagram):
1. (mmu-mir-23a (Mir23a), mmu-mir-21 (Mir21a), mmu-mir-30e (Mir30e)) inhibits Ppp3ca (dashed line)
2. (mmu-mir-208a (Mir208a), mmu-mir-30e (Mir30e)) inhibits Ppp3cb (dashed line)
3. (mmu-mir-195 (Mir195a), mmu-mir-27b (Mir27b), mmu-mir-15b (Mir15b), mmu-mir-30e (Mir30e), mmu-let-7b (Mirlet7b)) inhibits Igf1 (dashed line)
4. mmu-let-7b (Mirlet7b) inhibits Edn1 (dashed line)
5. (mmu-mir-21 (Mir21a), mmu-mir-130b (Mir130b), mmu-mir-195 (Mir195a), mmu-mir-15b (Mir15b)) inhibits Pik3r1 (dashed line)
6. mmu-mir-23a (Mir23a) inhibits Fgf2 (dashed line)
7. (Wnt3a, Wnt5a) leads to (Lrp5, Fzd2, Lrp6, Fzd1)
8. (Lrp5, Fzd2, Lrp6, Fzd1) leads to Dvl1 (PMID 18342376)
9. Dvl1 inhibits Gsk3b (PMID 18342376)
10. Gsk3b inhibits (Nfatc4, Gata4, Eif2b5) (PMID 18342376)
11. (Nfatc4, Gata4, Eif2b5) leads to Hypertrophic gene transcription
12. (mmu-mir-199a-1 (Mir199a-1), mmu-mir-30e (Mir30e), mmu-mir-27b (Mir27b), mmu-mir-199a-2 (Mir199a-2)) inhibits Pik3ca:Pik3r1:Pik3r2:Pik3cd:Pik3cb:Pik3r3:Pik3cg complex (dashed line)
13. Stress leads to Mapk4
14. Stress leads to Calcium
15. Stress leads to Mapk3
16. Mapk4 leads to Mapk3
17. Mapk3 leads to (Map2k4, Map2k7)
18. (Map2k4, Map2k7) leads to Mapk8
19. Mapk8 leads to Transcription Factors
20. Mapk3 leads to (Map2k3, Map2k6)
21. (Map2k3, Map2k6) leads to Mapk14
22. Mapk14 leads to Transcription Factors
23. Calcium leads to Ppp3cb:Ppp3ca complex
24. Ppp3cb:Ppp3ca complex leads to Nfatc4
25. Nfatc4 leads to Nfatc4 (inhibited by Gsk3b, Mapk14, Mapk8)
26. Nfatc4 leads to RCAN1 promotor
27. RCAN1 promotor leads to Rcan1 (dashed line)
28. Rcan1 inhibits Ppp3cb:Ppp3ca complex
29. Mapk3 leads to Map2k5
30. Map2k5 leads to Mapk7
31. Mapk7 leads to Transcription Factors
32. Fgfr2 leads to RAS; Rho (Rac1)
33. RAS; Rho (Rac1) leads to Raf1
34. RAS; Rho (Rac1) leads to Mapk3
35. RAS; Rho (Rac1) leads to Nfatc4
36. Raf1 leads to (Map2k2, Map2k1)
37. (Map2k2, Map2k1) leads to (Mapk3, Mapk1)
38. (Mapk3, Mapk1) leads to Nfatc4
39. (Mapk3, Mapk1) leads to Transcription Factors
40. TGFR/Activin leads to Map3k7ip1 (Tab1)
41. Map3k7ip1 (Tab1) leads to Mapk3
42. Il6st leads to Stat3
43. Stat3 leads to Stat3 (promoted by (Mapk1, Mapk3), Mapk14, Mapk8; PMID 20407820)
44. Igf1r leads to PI3K
45. PI3K -- Pik3ca:Pik3r1:Pik3r2:Pik3cd:Pik3cb:Pik3r3:Pik3cg complex
46. PI3K leads to Pdpk1
47. Pdpk1 leads to (Akt2, Akt1)
48. (Akt2, Akt1) leads to Mtor
49. (Akt2, Akt1) inhibits Gsk3b
50. (Akt2, Akt1) inhibits Transcription Factors
51. Mtor leads to Protein Synthesis
52. Mtor leads to Hypertrophic gene transcription
53. Gsk3b inhibits Transcription Factors
54. RTKs leads to RAS; Rho (Rac1) (inhibited by sPla2-IIA (Pla2g2a))
55. RTKs leads to Plcb2
56. Plcb2 leads to IP3 (PMID 16936699)
57. Plcb2 leads to DAG (PMID 16936699)
58. IP3 leads to Calcium (PMID 16936699)
59. Calcium leads to Prkcb
60. Calcium leads to CaM (Calm1) (PMID 10086361)
61. Prkcb leads to Cellular Proteins
62. Prkcb leads to Pdpk1
63. Prkcb leads to (Hdac4, Hdac9, Hdac7, Hdac5)
64. Pdpk1 leads to (Hdac4, Hdac9, Hdac7, Hdac5)
65. (Hdac4, Hdac9, Hdac7, Hdac5) leads to (Hdac4, Hdac9, Hdac7, Hdac5) (dashed line)
66. (Hdac4, Hdac9, Hdac7, Hdac5) inhibits Myef2
67. CaM (Calm1) leads to Camk2d
68. Camk2d leads to (Hdac4, Hdac9, Hdac7, Hdac5) (PMID 16936699)
69. DAG leads to Prkcb
70. GPCR leads to PI3K
71. GC-A leads to Cyclic GMP
72. Cyclic GMP leads to Prkg1
73. Prkg1 inhibits Nfatc4
74. TNFR leads to Map3k14
75. Map3k14 leads to Chuk:Ikbkg:Ikbkb complex
76. Chuk:Ikbkg:Ikbkb complex leads to (Nfkb1, Ikbke)
77. (Nfkb1, Ikbke) leads to Nfkb1
78. Gαq/α11 leads to Plcb2
79. mmu-mir-30e (Mir30e) inhibits Pik3r2 (dashed line)
80. (mmu-mir-133b (Mir133b), mmu-mir-133a-1 (Mir133a-1), mmu-mir-133a-2 (Mir133a-2)) inhibits Rhoa (PMID 17468766)
81. Rhoa leads to (Rock1, Rock2)
82. (Rock1, Rock2) leads to (Mylk3, Mylk)
83. (Mylk3, Mylk) leads to Sarcomere organization
84. mmu-mir-23a (Mir23a) inhibits Lrp5 (dashed line)
85. (mmu-mir-30e (Mir30e), mmu-mir-21 (Mir21a), mmu-mir-195 (Mir195a), mmu-mir-27b (Mir27b), mmu-mir-15b (Mir15b), mmu-mir-208a (Mir208a)) inhibits Lrp6 (dashed line)
86. (mmu-mir-195 (Mir195a), mmu-mir-27b (Mir27b), mmu-mir-15b (Mir15b), mmu-mir-130b (Mir130b)) inhibits Wnt3a (dashed line)
87. mmu-mir-27b (Mir27b) inhibits Map3k14 (dashed line)
88. (mmu-mir-103-2 (Mir103-2), mmu-mir-103-1 (Mir103-1)) inhibits Rcan1 (dashed line)
89. Stretch leads to RAS; Rho (Rac1)
90. Stretch leads to Mapk3 (promoted by Gαq/α11)
91. Stretch leads to Mapk3
92. (mmu-mir-125b-2 (Mir125b-2), mmu-mir-125b-1 (Mir125b-1)) inhibits Stat3
93. mmu-mir-23a (Mir23a) inhibits Pik3r3 (dashed line)
94. (mmu-mir-23a (Mir23a), mmu-mir-27b (Mir27b)) inhibits Pdpk1 (dashed line)
95. Prkcb inhibits Gsk3b (PMID 18342376)
96. mmu-mir-23a (Mir23a) inhibits Chuk (dashed line)
97. Cish inhibits Stat3 (PMID 20407820)
98. (mmu-mir-199a-1 (Mir199a-1), mmu-mir-199a-2 (Mir199a-2)) inhibits Rock1 (dashed line)
99. mmu-mir-214 (Mir214) inhibits Ctnnb1 (dashed line)
100. Ctnnb1 leads to Hypertrophic gene transcription (inhibited by Gsk3b; PMID 18342376)
101. (mmu-mir-199a-1 (Mir199a-1), mmu-mir-199a-2 (Mir199a-2)) inhibits Gsk3b (dashed line)
102. mmu-mir-130b (Mir130b) inhibits Pik3ca:Pik3r1:Pik3r2:Pik3cd:Pik3cb:Pik3r3:Pik3cg complex (PMID 19018142)
103. Calcium leads to Calmodulin
104. Calmodulin leads to (Mylk3, Mylk)
105. mmu-mir-21 (Mir21a) inhibits Map2k3 (dashed line)
106. (mmu-mir-15b (Mir15b), mmu-mir-195 (Mir195a)) inhibits (Mylk3, Mylk) (dashed line)
107. (mmu-mir-133b (Mir133b), mmu-let-7b (Mirlet7b)) inhibits CaM (Calm1) (dashed line)
108. mmu-mir-140 (Mir140) inhibits Mapk1 (dashed line)
109. (mmu-mir-195 (Mir195a), mmu-mir-15b (Mir15b)) inhibits Raf1 (dashed line)
110. mmu-let-7b (Mirlet7b) inhibits Akt2 (dashed line)
111. (mmu-mir-15b (Mir15b), mmu-mir-199a-2 (Mir199a-2), mmu-mir-199a-1 (Mir199a-1), mmu-mir-195 (Mir195a)) inhibits Chuk:Ikbkg:Ikbkb complex (dashed line)
112. (mmu-mir-195 (Mir195a), mmu-mir-15b (Mir15b)) inhibits Map2k1 (dashed line)
113. (mmu-mir-195-1 (Mir195a), mmu-mir-103-2 (Mir103-2), mmu-mir-103-1 (Mir103-1), mmu-mir-15b (Mir15b)) inhibits Prkg1 (dashed line)
114. (mmu-mir-125b-2 (Mir125b-2), mmu-mir-125b-1 (Mir125b-1), mmu-mir-185 (Mir185), mmu-mir-27b (Mir27b)) inhibits Mapk14 (dashed line)
115. (mmu-let-7b (Mirlet7b), mmu-mir-133a-1 (Mir133a-1), mmu-mir-133a-2 (Mir133a-2), mmu-mir-133b (Mir133b)) inhibits Calmodulin (dashed line)
116. (mmu-mir-27b (Mir27b), mmu-mir-185 (Mir185), mmu-mir-30e (Mir30e)) inhibits Camk2d (dashed line)
117. (mmu-mir-199a-1 (Mir199a-1), mmu-mir-199a-2 (Mir199a-2)) inhibits Cdk7 (dashed line)
118. mmu-let-7b (Mirlet7b) inhibits Ikbke (dashed line)
119. (mmu-mir-15b (Mir15b), mmu-mir-208a (Mir208a), mmu-mir-195 (Mir195a)) inhibits Gata4 (dashed line)
120. mmu-mir-195 (Mir195a) inhibits Mylk3 (dashed line)
121. (mmu-mir-125b-2 (Mir125b-2), mmu-mir-125b-1 (Mir125b-1), mmu-mir-27b (Mir27b)) inhibits Map2k7 (dashed line)
122. (mmu-mir-15b (Mir15b), mmu-mir-195 (Mir195a), mmu-mir-125b-2 (Mir125b-2), mmu-mir-125b-1 (Mir125b-1)) inhibits Eif2b5 (dashed line)
123. (Cdk7, Cdk9) leads to Pol II
124. mmu-mir-140 (Mir140) inhibits Hdac4 (dashed line)
125. mmu-mir-140 (Mir140) inhibits Hdac7 (dashed line)
126. mmu-mir-23a (Mir23a) inhibits Hdac7 (dashed line)
127. mmu-mir-30e (Mir30e) inhibits Hdac9 (dashed line)
128. (mmu-mir-195 (Mir195a), mmu-mir-199a-1 (Mir199a-1), mmu-mir-199a-2 (Mir199a-2), mmu-mir-27b (Mir27b), mmu-mir-15b (Mir15b)) inhibits Map2k4 (dashed line)
129. mmu-mir-30e (Mir30e) inhibits Hdac5 (dashed line)

Also drawn, without a connecting line: Nrg1; Agt; Nppa; Egf; Ctf1; Nppb; Tnf; Lif; Tgfb1; mmu-mir-15b (Mir15b)

Gene products (104): Mir199a-1, Mir15b, Wnt3a, Mir103-2, Stat3, Mapk3, Mir125b-2, Mir23a, Lif, Lrp5, Mylk3, Mir30e, Mir195a, Rcan1, Prkcb, Mir21a, Mir130b, Mirlet7b, Rac1, Hdac4, Hdac9, Pdpk1, Igf1, Mir199a-2, Mapk8, Mapk1, Mir133b, Chuk, Mir125b-1, Cdk7, Mir140, Mir133a-1, Ctnnb1, Ikbkg, Agt, Dvl1, Nfatc4, Gsk3b, Mapk7, Pik3ca, Ctf1, Map2k2, Mir208a, Pik3r1, Mir27b, Pik3r2, Map2k4, Nfkb1, Mir133a-2, Mir103-1, Calm1, Igf1r, Map3k14, Hdac7, Cish, Rock1, Mir185, Cdk9, Prkg1, Pik3cd, Plcb2, Ikbke, Mapk14, Fgfr2, Mylk, Mir214, Raf1, Edn1, Ikbkb, Il6st, Fzd2, Lrp6, Map2k7, Pik3cb, Pik3r3, Nrg1, Egf, Myef2, Ppp3cb, Akt2, Tgfb1, Mtor, Fgf2, Map2k3, Mapk4, Map2k5, Nppa, Pla2g2a, Pik3cg, Tnf, Rock2, Map2k1, Nppb, Hdac5, Rhoa, Wnt5a, Gata4, Eif2b5, Akt1, Ppp3ca, Camk2d, Tab1, Map2k6, Fzd1

Small molecules: Calcium (HMDB0000464), Cyclic GMP (HMDB0001314), IP3 (HMDB0001498), DAG (HMDB0007009)

Diagram labels: Catecholamines; GPCR; Gβγ; Nucleus
References:
- Heineke J et al. (2006) Regulation of cardiac hypertrophy by intracellular signalling pathways. Nat Rev Mol Cell Biol. PMID 16936699
- Vanhaesebroeck B et al. (2000) The PI3K-PDK1 connection: more than just a road to PKB. Biochem J. PMID 10698680
- Lim HW et al. (1999) Calcineurin and human heart failure. Nat Med. PMID 10086361
- Blankesteijn WM et al. (2008) The Wnt/frizzled/GSK-3 beta pathway: a novel therapeutic target for cardiac hypertrophy. Trends Pharmacol Sci. PMID 18342376
- Wang J et al. (2009) MicroRNA: novel regulators involved in the remodeling and reverse remodeling of the heart. Cardiology. PMID 19018142
- Haghikia A et al. (2010) STAT3 and cardiac remodeling. Heart Fail Rev. PMID 20407820
- Carè A et al. (2007) MicroRNA-133 controls cardiac hypertrophy. Nat Med. PMID 17468766